Drug: Phenylpropanolamine hydrochloride (JAN/USP)
KEGG drug D01224

[Properties]
- Formula: C9H13NO. HCl
- Exact mass: 187.0764
- Mol weight: 187.66

[Efficacy]
- Vasoconstrictor, Adrenergic receptor agonist

[Targets]
- ADRA1
- ADRA2
- ADRB

[Pathways of the targets]
- Neuroactive ligand-receptor interaction (hsa04080)
- Vascular smooth muscle contraction (hsa04270)

[Interactions]
- CYP inhibition: CYP1A2

[Class]
- Cardiovascular agent
- DG01456  Adrenergic receptor agonist
- Metabolizing enzyme inhibitor
- DG01634  CYP1A2 inhibitor

[Classification]
- Anatomical Therapeutic Chemical (ATC) classification > R RESPIRATORY SYSTEM > R01 NASAL PREPARATIONS > R01B NASAL DECONGESTANTS FOR SYSTEMIC USE > R01BA Sympathomimetics > R01BA01 Phenylpropanolamine
- Drug groups > Cardiovascular agent > DG01456  Adrenergic receptor agonist > DG01041  Phenylpropanolamine
- Drug groups > Metabolizing enzyme inhibitor > DG01634  CYP1A2 inhibitor > DG01041  Phenylpropanolamine
- Target-based classification of drugs > G Protein-coupled receptors > Rhodopsin family > Adrenaline > ADRA1
- Target-based classification of drugs > G Protein-coupled receptors > Rhodopsin family > Adrenaline > ADRA2
- Target-based classification of drugs > G Protein-coupled receptors > Rhodopsin family > Adrenaline > ADRB
- Drug metabolizing enzymes and transporters [br08309.html] > Drug metabolizing enzymes
- Rx-to-OTC switch list in the USA [br08315.html]

[Comment]
- Relative configuration (racemic mixture)
- ATC code: R01BA01
- Chemical structure group: DG01041

[Cross-references]
- CAS: 154-41-6
- PubChem: 7848287
- LigandBox: D01224
- NIKKAJI: J358.575A
